MNXR181341: alcohol dehydrogenase [NAD(P)+]

Reaction: NADP(+) + (-)-thujan-3-ol = decanal + NADPH
Not balanced or not checked.
Compounds:
- NADP(+) (MNXM5; chebi:58349), C21H25N7O17P3, charge -3, SMILES NC(=O)C1=CC=C[N+]([C@@H]2O[C@H](COP(=O)([O-])OP(=O)([O-])OC[C@H]3O[C@@H](N4C=NC5=C4N=CN=C5N)[C@H](OP(=O)([O-])[O-])[C@@H]3O)[C@@H](O)[C@H]2O)=C1
- (-)-thujan-3-ol (MNXM97633; metacycM:CPD-14065), C10H18O, charge 0, SMILES CC(C)[C@]12C[C@H](O)[C@H](C)[C@@H]1C2
- decanal (MNXM7260; chebi:31457), C10H20O, charge 0, SMILES CCCCCCCCCC=O
- NADPH (MNXM738702; chebi:57783), C21H26N7O17P3, charge -4, SMILES NC(=O)C1=CN([C@@H]2O[C@H](COP(=O)([O-])OP(=O)([O-])OC[C@H]3O[C@@H](N4C=NC5=C4N=CN=C5N)[C@H](OP(=O)([O-])[O-])[C@@H]3O)[C@@H](O)[C@H]2O)C=CC1
EC numbers: 1.1.1.71 (alcohol dehydrogenase [NAD(P)(+)])

The same reaction in each source database:
- ModelSEED rxn36006 (alcohol dehydrogenase [NAD(P)+]; ALCOHOL-DEHYDROGENASE-NADP+-RXN.c.metaexp.CPD-14065_CPD-8490_NADP_NADPH; alcohol dehydrogenase [NAD(P)]; alcohol:NAD(P)+ oxidoreductase; aldehyde reductase (NADPH/NADH); retinal reductase): NADP + 3 H+ + (-)-thujan-3-ol = NADPH + Decanal
